Organism: Homo sapiens
Source: CollecTRI2
Regulator class: DNA-binding transcription factor
Content: signed links from curated resources and from text mining of abstracts (ExTRI2); counts in brackets are statements of an increase or a decrease

Activated targets (71):
- ABL1 (ABL proto-oncogene 1, non-receptor tyrosine kinase): ExTRI2; PMID 9886291
- AKT1 (AKT serine/threonine kinase 1): ExTRI2 (6 up, 0 down); PMID 11861293, 19628279, 11435425, 11751416, 17409427, 10763825
- AKT2 (AKT serine/threonine kinase 2): ExTRI2; PMID 12714513
- BBC3 (BCL2 binding component 3): ExTRI2, TRRUST, SIGNOR (4 up, 0 down); PMID 16828711
- BCL6 (BCL6 transcription repressor): ExTRI2; PMID 29408281
- BIRC5 (baculoviral IAP repeat containing 5): ExTRI2; PMID 17095626
- BTG1 (BTG anti-proliferation factor 1): ExTRI2; PMID 29408281
- CBL (Cbl proto-oncogene): ExTRI2; PMID 15005341
- CCL2 (C-C motif chemokine ligand 2): CytReg; PMID 19299558
- CCL7 (C-C motif chemokine ligand 7): CytReg; PMID 19299558
- CCND1 (cyclin D1): ExTRI2 (2 up, 0 down); PMID 11751416, 17409427
- CCND2 (cyclin D2): ExTRI2; PMID 25595912
- CD274 (CD274 molecule): ExTRI2; PMID 21237204
- CD40 (CD40 molecule): ExTRI2; PMID 11841426
- CD44 (CD44 molecule (IN blood group)): ExTRI2; PMID 10935500
- CD8A (CD8 subunit alpha): ExTRI2; PMID 30087163
- CDKN1A (cyclin dependent kinase inhibitor 1A): ExTRI2, TRRUST, SIGNOR (4 up, 0 down); PMID 16828711, 30706161
- CHEK2 (checkpoint kinase 2): ExTRI2 (2 up, 0 down); PMID 15456903, 17517611
- COL3A1 (collagen type III alpha 1 chain): ExTRI2; PMID 10935500
- CSF2 (colony stimulating factor 2): ExTRI2; PMID 11222391
- CXCR4 (C-X-C motif chemokine receptor 4): ExTRI2; PMID 18172310
- EPOR (erythropoietin receptor): ExTRI2, NTNU Curated (8 up, 0 down); PMID 21900195, 19010836, 15958056, 29029492, 14525776, 36350827, 20042721
- EPX (eosinophil peroxidase): ExTRI2; PMID 22271894
- FMN2 (formin 2): ExTRI2; PMID 21135260
- FN1 (fibronectin 1): ExTRI2; PMID 10935500
- GBP2 (guanylate binding protein 2): ExTRI2; PMID 22204395
- HADHB (hydroxyacyl-CoA dehydrogenase trifunctional multienzyme complex subunit beta): ExTRI2; PMID 20164181
- HBA1 (hemoglobin subunit alpha 1): SIGNOR (2 up, 0 down); PMID 15958056
- HBB (hemoglobin subunit beta): SIGNOR (2 up, 0 down); PMID 15958056
- HLA-DMA (major histocompatibility complex, class II, DM alpha): ExTRI2 (2 up, 0 down); PMID 16191436
- IGF2BP1 (insulin like growth factor 2 mRNA binding protein 1): ExTRI2; PMID 21414819
- IGFBP5 (insulin like growth factor binding protein 5): ExTRI2, TRRUST (2 up, 0 down); PMID 17242174
- IL10 (interleukin 10): CytReg; PMID 19299558
- IL19 (interleukin 19): CytReg; PMID 19299558
- IL1A (interleukin 1 alpha): CytReg; PMID 19299558
- IL1B (interleukin 1 beta): ExTRI2 (2 up, 0 down); PMID 35306921
- IL3RA (interleukin 3 receptor subunit alpha): ExTRI2; PMID 19454491
- IL6 (interleukin 6): ExTRI2; PMID 35306921
- JAK2 (Janus kinase 2): ExTRI2; PMID 11278610
- LMO2 (LIM domain only 2): ExTRI2; PMID 21459790
- MAP2K1 (mitogen-activated protein kinase kinase 1): ExTRI2; PMID 11751416
- MAPK1 (mitogen-activated protein kinase 1): ExTRI2; PMID 11313480
- MAPK14 (mitogen-activated protein kinase 14): ExTRI2; PMID 12714513
- MDM2 (MDM2 proto-oncogene): ExTRI2; PMID 24240203
- MME (membrane metalloendopeptidase): ExTRI2; PMID 26580398
- MNX1 (motor neuron and pancreas homeobox 1): ExTRI2; PMID 16646086
- MTOR (mechanistic target of rapamycin kinase): ExTRI2; PMID 15199413
- MYC (MYC proto-oncogene, bHLH transcription factor): ExTRI2 (5 up, 0 down); PMID 25373509, 23741012, 25595912, 25273558, 9558390
- NBN (nibrin): ExTRI2; PMID 17431132
- NID1 (nidogen 1): ExTRI2; PMID 10935500
- NTRK3 (neurotrophic receptor tyrosine kinase 3): ExTRI2; PMID 34176200, 31934046, 35787922
- PIM1 (Pim-1 proto-oncogene, serine/threonine kinase): ExTRI2 (2 up, 0 down); PMID 19345670
- PTK2B (protein tyrosine kinase 2 beta): ExTRI2; PMID 11435425
- PTP4A3 (protein tyrosine phosphatase 4A3): ExTRI2; PMID 28063378, 29423065
- PTPN11 (protein tyrosine phosphatase non-receptor type 11): ExTRI2; PMID 15005341
- RAG1 (recombination activating 1): ExTRI2; PMID 34535762, 27431763
- RASA1 (RAS p21 protein activator 1): ExTRI2; PMID 15005341
- RUNX1 (RUNX family transcription factor 1): ExTRI2; PMID 9886291
- SHC1 (SHC adaptor protein 1): ExTRI2; PMID 15005341
- SMAD3 (SMAD family member 3): ExTRI2; PMID 19287094
- SMAD5 (SMAD family member 5): ExTRI2; PMID 10935500
- SMN1 (survival of motor neuron 1, telomeric): ExTRI2; PMID 32957984
- SOCS1 (suppressor of cytokine signaling 1): ExTRI2 (2 up, 0 down); PMID 11314018
- STAT1 (signal transducer and activator of transcription 1): ExTRI2 (3 up, 0 down); PMID 22204395, 20875954, 10812249
- STAT5A (signal transducer and activator of transcription 5A): ExTRI2 (7 up, 0 down); PMID 21492125, 14749700, 16647957, 25148222, 12714513, 10812249, 15005341
- SYK (spleen associated tyrosine kinase): ExTRI2; PMID 11159536, 31817853
- THOC5 (THO complex subunit 5): ExTRI2; PMID 18373705
- TNF (tumor necrosis factor): ExTRI2 (2 up, 0 down); PMID 35306921
- TXK (TXK tyrosine kinase): ExTRI2 (2 up, 0 down); PMID 12136932, 9360930
- WBP1L (WW domain binding protein 1 like): ExTRI2; PMID 27540136, 33987955, 16709928
- WRN (WRN RecQ like helicase): ExTRI2; PMID 21123451

Repressed targets (48):
- ABCB1 (ATP binding cassette subfamily B member 1): ExTRI2, NTNU Curated (0 up, 10 down); PMID 15235109
- ACTA1 (actin alpha 1, skeletal muscle): ExTRI2; PMID 31660067
- ASNS (asparagine synthetase (glutamine-hydrolyzing)): ExTRI2 (3 up, 2 down); PMID 24394348, 14724653, 17380207
- BCL2L1 (BCL2 like 1): ExTRI2, NTNU Curated (1 up, 7 down); PMID 12960174, 19834061, 21900195
- BLNK (B cell linker): ExTRI2; PMID 18172310
- CD19 (CD19 molecule): ExTRI2 (0 up, 2 down); PMID 18172310
- CD79A (CD79a molecule): ExTRI2; PMID 18172310
- CLIC5 (CLIC family member 5): ExTRI2; PMID 27540136, 33987955
- COL1A1 (collagen type I alpha 1 chain): ExTRI2; PMID 10935500
- CR1 (complement C3b/C4b receptor 1 (Knops blood group)): ExTRI2, NTNU Curated (0 up, 9 down); PMID 10597047, 12220513
- CSF1R (colony stimulating factor 1 receptor): ExTRI2 (0 up, 3 down); PMID 9050885
- DBN1 (drebrin 1): ExTRI2; PMID 21497902
- FAP (fibroblast activation protein alpha): NTNU Curated (1 up, 1 down); PMID 22262849
- FLI1 (Fli-1 proto-oncogene, ETS transcription factor): ExTRI2, GOA, NTNU Curated (3 up, 3 down); PMID 17606295, 19829305, 12527908
- FLT3 (fms related receptor tyrosine kinase 3): ExTRI2; PMID 18172310
- FPGS (folylpolyglutamate synthase): ExTRI2, NTNU Curated (0 up, 2 down); PMID 20538338
- GAS2 (growth arrest specific 2): ExTRI2, TRRUST, NTNU Curated (0 up, 3 down); PMID 20679491
- GP1BA (glycoprotein Ib platelet subunit alpha): ExTRI2, GEREDB, NTNU Curated (0 up, 3 down); PMID 12739001
- GYPA (glycophorin A (MNS blood group)): ExTRI2; PMID 35228392
- GZMB (granzyme B): ExTRI2; PMID 17325341
- HBA2 (hemoglobin subunit alpha 2): ExTRI2; PMID 35228392
- HBE1 (hemoglobin subunit epsilon 1): ExTRI2; PMID 35228392
- HBG1 (hemoglobin subunit gamma 1): ExTRI2 (1 up, 1 down); PMID 15958056, 35228392
- IL12B (interleukin 12B): CytReg; PMID 19299558
- IL3 (interleukin 3): ExTRI2, NTNU Curated (0 up, 5 down); PMID 10023677, 35747804
- IL4 (interleukin 4): ExTRI2; PMID 29233972
- ITGA2B (integrin subunit alpha 2b): ExTRI2, GEREDB (0 up, 2 down); PMID 12739001
- JAG1 (jagged canonical Notch ligand 1): ExTRI2; PMID 18803328
- KDR (kinase insert domain receptor): ExTRI2; PMID 15650051
- MAD2L1 (mitotic arrest deficient 2 like 1): ExTRI2, TRRUST; PMID 20190817
- MIR181A1 (microRNA 181a-1): ExTRI2; PMID 26580398
- MIR429 (microRNA 429): ExTRI2; PMID 32326970
- MMP3 (matrix metallopeptidase 3): ExTRI2, NTNU Curated (0 up, 10 down); PMID 11439334, 10913166
- PAX5 (paired box 5): ExTRI2 (0 up, 2 down); PMID 6798499, 23090680
- PDC (phosducin): ExTRI2; PMID 30087163
- PTPN13 (protein tyrosine phosphatase non-receptor type 13): ExTRI2, NTNU Curated (2 up, 5 down); PMID 22262849
- PTPRC (protein tyrosine phosphatase receptor type C): ExTRI2; PMID 18172310
- RHOG (ras homolog family member G): ExTRI2; PMID 12739001
- SCN2A (sodium voltage-gated channel alpha subunit 2): ExTRI2; PMID 35228392
- SOX11 (SRY-box transcription factor 11): ExTRI2; PMID 36658219
- SPIB (Spi-B transcription factor): ExTRI2; PMID 30986496
- STAT3 (signal transducer and activator of transcription 3): ExTRI2, NTNU Curated (0 up, 5 down); PMID 15229229
- TCL1A (TCL1 family AKT coactivator A): ExTRI2; PMID 12127395
- TFRC (transferrin receptor): ExTRI2; PMID 35228392
- TGFBR2 (transforming growth factor beta receptor 2): ExTRI2; PMID 16258068
- TWIST1 (twist family bHLH transcription factor 1): ExTRI2 (0 up, 3 down); PMID 29455655
- VEGFA (vascular endothelial growth factor A): ExTRI2, GEREDB (1 up, 1 down); PMID 20412772, 31140835
- ZNF423 (zinc finger protein 423): ExTRI2 (1 up, 1 down); PMID 33646306, 24081948

Targets with no sign in the literature, given a positive sign by the database's default rules (30):
- CHIC2 (cysteine rich hydrophobic domain 2): ExTRI2; PMID 34587239, 10477709
- CRKL (CRK like proto-oncogene, adaptor protein): ExTRI2; PMID 32326970
- ANGPTL2 (angiopoietin like 2): ExTRI2; PMID 27540136, 33987955
- GATA1 (GATA binding protein 1): ExTRI2; PMID 19302286
- BIRC7 (baculoviral IAP repeat containing 7): ExTRI2; PMID 27540136, 33987955
- DCDC2 (doublecortin domain containing 2): ExTRI2; PMID 23746548
- NIPBL (NIPBL cohesin loading factor): ExTRI2; PMID 22734863
- CD28 (CD28 molecule): ExTRI2; PMID 37480751
- PDGFRB (platelet derived growth factor receptor beta): ExTRI2; PMID 22262849
- ERG (ETS transcription factor ERG): ExTRI2; PMID 27604872
- METTL14 (methyltransferase 14, N6-adenosine-methyltransferase non-catalytic subunit): ExTRI2; PMID 31429529
- CHIC1 (cysteine rich hydrophobic domain 1): ExTRI2; PMID 10477709
- CREBL2 (cAMP responsive element binding protein like 2): ExTRI2; PMID 9693048
- METTL3 (methyltransferase 3, N6-adenosine-methyltransferase complex catalytic subunit): ExTRI2; PMID 31429529
- IL6ST (interleukin 6 cytokine family signal transducer): ExTRI2; PMID 37480751
- FGFR3 (fibroblast growth factor receptor 3): ExTRI2; PMID 11731410
- LAG3 (lymphocyte activating 3): ExTRI2; PMID 37480751
- RASGRF1 (Ras protein specific guanine nucleotide releasing factor 1): ExTRI2; PMID 19628279
- GSX2 (GS homeobox 2): ExTRI2; PMID 34587239
- ASTN1 (astrotactin 1): ExTRI2; PMID 27650541
- LPXN (leupaxin): ExTRI2; PMID 26542893
- JUND (JunD proto-oncogene, AP-1 transcription factor subunit): ExTRI2; PMID 25273558
- IRF3 (interferon regulatory factor 3): ExTRI2; PMID 25893288
- ARHGEF4 (Rho guanine nucleotide exchange factor 4): ExTRI2; PMID 19628279
- CHRNB2 (cholinergic receptor nicotinic beta 2 subunit): ExTRI2; PMID 10441742
- RNF217-AS1 (RNF217 antisense RNA 1): ExTRI2; PMID 9087565
- ACSL6 (acyl-CoA synthetase long chain family member 6): ExTRI2; PMID 10502316
- CLIP1 (CAP-Gly domain containing linker protein 1): ExTRI2; PMID 16191436
- TNFSF11 (TNF superfamily member 11): ExTRI2; PMID 30711250
- MAFB (MAF bZIP transcription factor B): ExTRI2; PMID 36543959

Regulator: ETV6 (ETS variant transcription factor 6)
